Organism: Homo sapiens
Category: Disease

Proteins
Serine/threonine-protein phosphatase 2A catalytic subunit alpha isoform (PPP2CA, P67775); Eukaryotic translation initiation factor 4E-binding protein 1 (EIF4EBP1, Q13541); Eukaryotic translation initiation factor 4E (EIF4E, P06730); MAP kinase-interacting serine/threonine-protein kinase 1 (MKNK1, Q9BUB5); Eukaryotic translation initiation factor 4 gamma 1 (EIF4G1, Q04637); Eukaryotic translation initiation factor 4 gamma 2 (EIF4G2, P78344); Eukaryotic translation initiation factor 4 gamma 3 (EIF4G3, O43432); Eukaryotic initiation factor 4A-I (EIF4A1, P60842); Eukaryotic initiation factor 4A-II (EIF4A2, Q14240)

Pathway: Ovarian Cancer (PW123588)